A logical model

Compartments: cytosol

Species
- VLA4_H: symbol S_1; initial 0; levels 0-1. Very late antigen-4 (VLA-4, an integrin dimer composed of alpha 4 and beta 1 subunits) Name: Integrin alpha-4/Integrin beta-1 Gene Name: ITGA4/ITGB1 UNIPROT ID: P13612/P05556 Gene ID: 3676/3688
- CXCL12_M: symbol S_2; initial 0; levels 0-1. Name: Stromal-cell derived factor 1 Gene Name: CXCL12 UNIPROT ID: P48061 Gene ID: 6387
- GSK3B_M: symbol S_3; initial 0; levels 0-1. Name: Glycogen synthase kinase 3B Gene Name: GSK3B UNIPROT ID: P49841 Gene ID: 2932
- ROS_M: symbol S_4; initial 0; levels 0-1. Name: Reactive oxygen species product of cellular metabolism
- PI3KAkt_H: symbol S_5; initial 0; levels 0-1. Phosphorylation cascade PI3K -> PIP3 -> Akt Name: PI3-kinase subunit beta/Protein kinase B Gene Name: PIK3CB/AKT1 UNIPROT ID: P42338/P31749 Gene ID: 5291/207
- NfkB_H: symbol S_6; initial 0; levels 0-1. Name: Necrosis factor-kB Gene Name: NFKB1 UNIPROT ID: P19838 Gene ID: 4790
- PI3KAkt_M: symbol S_7; initial 0; levels 0-1. Phosphorylation cascade PI3K -> PIP3 -> Akt Name: PI3-kinase subunit beta/Protein kinase B Gene Name: PIK3CB/AKT1 UNIPROT ID: P42338/P31749 Gene ID: 5291/207
- FoxO3a_M: symbol S_8; initial 0; levels 0-1. Gene: Forkhead box O3 Gene Name: FOXO3 UNIPROT ID: O43524 Gene ID: 2309
- GSK3B_H: symbol S_9; initial 0; levels 0-1. Name: Glycogen synthase kinase 3B Gene Name: GSK3B UNIPROT ID: P49841 Gene ID: 2932
- FoxO3a_H: symbol S_10; initial 0; levels 0-1. Gene: Forkhead box O3 Gene Name: FOXO3 UNIPROT ID: O43524 Gene ID: 2309
- ERK_M: symbol S_11; initial 0; levels 0-1. Name: Extracellular signal-regulated kinase Gene Name: MAPK1 UNIPROT ID: P28482 Gene ID: 5594
- Cx43_M: symbol S_12; initial 0; levels 0-1. Name: Connexin 43 Gene ID: 2697 Gene Name: GJA1 UNIPROT ID: P17302
- NfkB_M: symbol S_13; initial 0; levels 0-1. Name: Necrosis factor-kB Gene Name: NFKB1 UNIPROT ID: P19838 Gene ID: 4790
- lTLR: symbol S_14; initial 0; levels 0-1. Name: Lipopolysaccharide, O-antigen synthesized by Gram-negative bacteria
- ERK_H: symbol S_15; initial 0; levels 0-1. Name: Extracellular signal-regulated kinase Gene Name: MAPK1 UNIPROT ID: P28482 Gene ID: 5594
- VCAM1_M: symbol S_16; initial 0; levels 0-1. Name: Vascular cell adhesion molecule-1 Gene Name: VCAM1 UNIPROT ID: P19320 Gene ID: 7412
- ROS_H: symbol S_17; initial 0; levels 0-1. Name: Reactive oxygen species product of cellular metabolism
- Gfi1_H: symbol S_18; initial 0; levels 0-1. Name: Growth factor indeptendent 1 Gene Name: GFI1 UNIPROT ID: Q99684 Gene ID: 2672
- Bcatenin_M: symbol S_19; initial 0; levels 0-1. Name: B-catenin Gene Name: CTNNB1 UNIPROT ID: P35222 Gene ID: 1499
- CXCR7_H: symbol S_20; initial 0; levels 0-1. Name: C-X-C chemokine receptor type 7 Gene Name: ACKR3 UNIPROT ID: P25106 Gene ID: 57007
- CXCR4_H: symbol S_21; initial 0; levels 0-1. Name: C-X-C chemokine receptor type 4 Gene Name: CXCR4 UNIPROT ID: P61073 Gene ID: 7852
- Bcatenin_H: symbol S_22; initial 0; levels 0-1. Name: B-catenin Gene Name: CTNNB1 UNIPROT ID: P35222 Gene ID: 1499
- TLR_M: symbol S_23; initial 0; levels 0-1. Name: Toll-like receptor 4 Gene Name: TLR4 UNIPROT ID: O00206 Gene ID: 7099
- GCSF: symbol S_24; initial 0; levels 0-1. Name: Granulocyte-colony stimulating factor Gene Name: CSF3 UNIPROT ID: P09919 Gene ID: 1440
- TLR_H: symbol S_25; initial 0; levels 0-1. Name: Toll-like receptor 4 Gene Name: TLR4 UNIPROT ID: O00206 Gene ID: 7099
- IL1: symbol S_26; initial 0; levels 0-1. Name: Interleukin-1 (alpha and beta forms) Gene Name: IL1A/IL1B UniProt ID: P01583/P01584 Gene ID: 3552/3553

Logical rules
- VLA4_H: level 1 if S_16 = 1 and S_21 = 1; otherwise 0
   inputs: VCAM1_M (activates), CXCR4_H (activates)
   VCAM1_M activates VLA4_H in conjunction with CXCR4_H.
- CXCL12_M: level 1 if S_12 = 1 and not (S_24 = 1 or S_19 = 1 or S_13 = 1); otherwise 0
   inputs: GCSF (inhibits), Bcatenin_M (inhibits), NfkB_M (inhibits), Cx43_M (activates)
   Cx43_M activates CXCL12_M. NfkB_M, GCSF, and Bcatenin_M are all negative regulators of CXCL12_M which express dominance over Cx43_M.
- GSK3B_M: level 1 if not (S_7 = 1); otherwise 0
   inputs: PI3KAkt_M (inhibits)
   PI3KAkt_M inhibits GSK3B_M.
- ROS_M: level 1 if S_26 = 1 and S_23 = 1 and not (S_8 = 1); otherwise 0
   inputs: TLR_M (activates), IL1 (activates), FoxO3a_M (inhibits)
   TLR_M and IL1 are positive regulators of ROS_M. FoxO3a_M inhibits ROS_M and expresses dominance over IL1 and TLR_M.
- PI3KAkt_H: level 1 if S_25 = 1 and not (S_10 = 1) or S_21 = 1 and S_20 = 1 and not (S_10 = 1) or S_17 = 1 and not (S_10 = 1) or S_1 = 1 and not (S_10 = 1) or S_24 = 1 and not (S_10 = 1); otherwise 0
   inputs: GCSF (activates), CXCR7_H (activates), TLR_H (activates), ROS_H (activates), CXCR4_H (activates), FoxO3a_H (inhibits), VLA4_H (activates)
   VLA4_H, TLR_H, ROS_H and GCSF are positive regulators of PI3KAkt_H. CXCR4_H activates PI3KAkt_H in conjunction with CXCR7_H. FoxO3a_H inhibits PI3KAkt_H and expresses dominance over VLA4_H, TLR_H, ROS_H, GCSF, and CXCR4_H.
- NfkB_H: level 1 if S_26 = 1 and S_5 = 1 and not (S_10 = 1) or S_25 = 1 and not (S_10 = 1) or S_17 = 1 and not (S_10 = 1); otherwise 0
   inputs: TLR_H (activates), IL1 (activates), ROS_H (activates), FoxO3a_H (inhibits), PI3KAkt_H (activates)
   ROS_H and TLR_H activate NfkB_H. IL1 activates NfkB_H in conjunction with PI3KAkt_H. FoxO3a_H inhibits NfkB_H and expresses dominance over IL1, ROS_H, and TLR_H.
- PI3KAkt_M: level 1 if S_4 = 1 or S_24 = 1 or S_23 = 1; otherwise 0
   inputs: GCSF (activates), TLR_M (activates), ROS_M (activates)
   GCSF, ROS_M, and TLR_M are all positive regulators of PI3KAkt_M.
- FoxO3a_M: level 1 if S_19 = 1 and not (S_11 = 1 or S_7 = 1) or S_4 = 1 and not (S_11 = 1 or S_7 = 1); otherwise 0
   inputs: PI3KAkt_M (inhibits), ERK_M (inhibits), Bcatenin_M (activates), ROS_M (activates)
   Bcatenin_M and ROS_M activate FoxO3a_M. PI3KAkt_M and ERK_M are negative regulators of FoxO3a_M which are dominant over ROS_M and Bcatenin_M.
- GSK3B_H: level 1 if not (S_5 = 1); otherwise 0
   inputs: PI3KAkt_H (inhibits)
   PI3KAkt_H inhibits GSK3B_H.
- FoxO3a_H: level 1 if S_17 = 1 and not (S_15 = 1 or S_5 = 1) or S_22 = 1 and not (S_15 = 1 or S_5 = 1); otherwise 0
   inputs: ERK_H (inhibits), Bcatenin_H (activates), ROS_H (activates), PI3KAkt_H (inhibits)
   FoxO3a_H is activated by ROS_H and Bcatenin_H. ERK_H and PI3KAkt_H inhibit FoxO3a_H and express dominance over ROS_H and Bcatenin_H.
- ERK_M: level 1 if S_23 = 1 or S_4 = 1 or S_24 = 1; otherwise 0
   inputs: GCSF (activates), TLR_M (activates), ROS_M (activates)
   TLR_M, ROS_M, and GCSF activate ERK_M.
- Cx43_M: level 1 if S_12 = 1; otherwise 0
   inputs: Cx43_M (activates)
   Cx43_M activates itself.
- NfkB_M: level 1 if S_23 = 1 or S_4 = 1 and S_11 = 1 or S_26 = 1 and S_7 = 1; otherwise 0
   inputs: PI3KAkt_M (activates), ERK_M (activates), TLR_M (activates), ROS_M (activates), IL1 (activates)
   TLR_M activates NfkB_M. ROS_M activates NfkB_M in conjunction with ERK_M. IL1 activates NfkB_M in conjunction with PI3KAkt_M.
- lTLR: level 1 if S_14 = 1; otherwise 0
   inputs: lTLR (activates)
   ITLR activates itself.
- ERK_H: level 1 if S_20 = 1 and not (S_10 = 1 or S_9 = 1) or S_17 = 1 and not (S_10 = 1 or S_9 = 1) or S_1 = 1 and not (S_10 = 1 or S_9 = 1) or S_21 = 1 and S_5 = 1 and not (S_10 = 1 or S_9 = 1) or S_24 = 1 and not (S_10 = 1 or S_9 = 1) or S_18 = 1 and not (S_10 = 1 or S_9 = 1); otherwise 0
   inputs: GCSF (activates), GSK3B_H (inhibits), CXCR7_H (activates), Gfi1_H (activates), ROS_H (activates), CXCR4_H (activates), FoxO3a_H (inhibits), VLA4_H (activates), PI3KAkt_H (activates)
   VLA4_H, ROS_H, Gfi1_H, GCSF, and CXCR7_H activate ERK_H. CXCR4_H activates ERK_H in conjunction with PI3KAkt_H. GSK3B_H and FoxO3a_H inhibit ERK_H and express dominance over VLA4_H, ROS_H, Gfi1_H, GCSF, CXCR7_H, and CXCR4_H.
- VCAM1_M: level 1 if S_7 = 1 or S_13 = 1 or not (S_7 = 1 or S_19 = 1 or S_13 = 1); otherwise 0
   inputs: PI3KAkt_M (activates), Bcatenin_M (inhibits), NfkB_M (activates)
   NfkB_M and PI3KAkt_M activate VCAM1_M. Bcatenin_M inhibits VCAM1_M.
- ROS_H: level 1 if S_26 = 1 and S_25 = 1 and not (S_10 = 1); otherwise 0
   inputs: TLR_H (activates), IL1 (activates), FoxO3a_H (inhibits)
   IL1 activates ROS_H in conjunction with TLR_H. FoxO3a_H is a negative regulator of ROS_H which expresses dominance over IL1.
- Gfi1_H: level 1 if S_25 = 1 and not (S_18 = 1) or S_24 = 1 and not (S_18 = 1); otherwise 0
   inputs: GCSF (activates), TLR_H (activates), Gfi1_H (inhibits)
   TLR_H and GCSF activate Gfil_H. Gfi1_H inhibits itself and expresses dominance over TLR_H and GCSF.
- Bcatenin_M: level 1 if not (S_8 = 1 or S_3 = 1 or S_13 = 1); otherwise 0
   inputs: GSK3B_M (inhibits), NfkB_M (inhibits), FoxO3a_M (inhibits)
   NfkB_M, GSK3B_M, and FoxO3a_M all inhibit Bcatenin_M.
- CXCR7_H: level 1 if S_2 = 1 and S_6 = 1; otherwise 0
   inputs: NfkB_H (activates), CXCL12_M (activates)
   CXCL12_M and NfkB_H both activate CXCR7_H.
- CXCR4_H: level 1 if S_2 = 1 and not (S_18 = 1 or S_20 = 1 or S_24 = 1); otherwise 0
   inputs: GCSF (inhibits), CXCR7_H (inhibits), Gfi1_H (inhibits), CXCL12_M (activates)
   CXCL12_M activates CXCR7_H. Gfi1_H, GCSF, and CXCR7_H all inhibit CXCR4_H and express dominance over CXCL12_M.
- Bcatenin_H: level 1 if not (S_9 = 1); otherwise 0
   inputs: GSK3B_H (inhibits)
   GSK3B_H inhibits Bcatenin_H.
- TLR_M: level 1 if S_14 = 1; otherwise 0
   inputs: lTLR (activates)
   TLR_M is activated by ITLR.
- GCSF: level 1 if S_26 = 1; otherwise 0
   inputs: IL1 (activates)
   IL1 is a positive regulator for GCSF.
- TLR_H: level 1 if S_14 = 1; otherwise 0
   inputs: lTLR (activates)
   TLR_H is activated by ITLR.
- IL1: level 1 if S_6 = 1 and not (S_5 = 1) or S_17 = 1 and not (S_5 = 1) or S_4 = 1 and not (S_7 = 1) or S_13 = 1 and not (S_7 = 1); otherwise 0
   inputs: PI3KAkt_M (inhibits), NfkB_H (activates), ROS_M (activates), NfkB_M (activates), ROS_H (activates), PI3KAkt_H (inhibits)
   ROS_M, NfkB_M, ROS_H, and NfkB_H all activate IL1. PI3KAkt_M is a negative regulator of IL1 which expresses dominance over NfkB_M and ROS_M. PI3KAkt_H is a negative regulator of IL1 which expresses dominance over NfkB_H and ROS_H.

This is Pro-inflammatory Tumor Microenvironment in Acute Lymphoblastic Leukemia (SBML model, repository sybila/bn-ck-analysis).

Publication: PMID 27594840

Lineage fate decisions of hematopoietic cells depend on intrinsic factors and extrinsic signals provided by the bone marrow microenvironment, where they reside. Abnormalities in composition and function of hematopoietic niches have been proposed as key contributors of acute lymphoblastic leukemia (ALL) progression. Our previous experimental findings strongly suggest that pro-inflammatory cues contribute to mesenchymal niche abnormalities that result in maintenance of ALL precursor cells at the expense of normal hematopoiesis. Here, we propose a molecular regulatory network interconnecting the major communication pathways between hematopoietic stem and progenitor cells (HSPCs) and mesenchymal stromal cells (MSCs) within the BM. Dynamical analysis of the network as a Boolean model reveals two stationary states that can be interpreted as the intercellular contact status. Furthermore, simulations describe the molecular patterns observed during experimental proliferation and activation. Importantly, our model predicts instability in the CXCR4/CXCL12 and VLA4/VCAM1 interactions following microenvironmental perturbation due by temporal signaling from Toll like receptors (TLRs) ligation. Therefore, aberrant expression of NF-κB induced by intrinsic or extrinsic factors may contribute to create a tumor microenvironment where a negative feedback loop inhibiting CXCR4/CXCL12 and VLA4/VCAM1 cellular communication axes allows for the maintenance of malignant cells.